microRNA: hsa-miR-4524b-3p
Species: Mus musculus
Database: miRTarBase
Content: experimentally tested microRNA to target interactions; genes are those of the organism named

Weak evidence from HITS-CLIP聽, PMID 24038734 (1):
- Mrrf (mitochondrial ribosome recycling factor)
